Map: Cell cycle (viruses)
KEGG network variation map nt06130, Homo sapiens
Category: Viral and bacterial infections

## Members
- MDM2-p21-Cell cycle G1/S (N00066): CDKN2A -| MDM2 -| TP53 => CDKN1A -| (CCND+CDK4/6) -> RB1 // E2F
- KSHV vIRF1/3 to p21-cell cycle G1/S (N00167): (vIRF1,vIRF3) -| TP53
- KSHV LANA to p21-cell cycle G1/S (N00169): LANA -| TP53
- HCV Core to p21-cell cycle G1/S (N00521): Core -| TP53
- HCV NS5A to p21-cell cycle G1/S (N00520): NS5A -| TP53
- HCV NS3 to p21-cell cycle G1/S (N00522): NS3 -| TP53
- HCV Core to p21-cell cycle G1/S (N00523): Core -| CDKN1A
- IAV M2 to cell cycle G1/S (N00741): M2 -| CCND3
- KSHV vCyclin to cell cycle G1/S (N00168): vCyclin -> CDK4/6 -> RB1 // E2F
- EBV EBNA3C to cell cycle G1/S (N00483): EBNA3C -> (CCND+CDK4/6) -> RB1 // E2F
- EBV EBNA3C to cell cycle G1/S (N00484): EBNA3C -> SKP2 -> RB1 // E2F
- KSHV LANA to cell cycle G1/S (N00170): LANA -> RB1 // E2F
- HCMV IE2-86 to p21-cell cycle G1/S (N00420): IE2-86 -| TP53
- HCMV IE2-86 to p21-cell cycle G1/S (N00421): IE2-86 -| CDKN1A
- HCMV IE2-86 to cell cycle G1/S (N00422): IE2-86 -> RB1 // E2F
- HCMV IE1-72 to cell cycle G1/S (N00423): IE1-72 -> RB1 // E2F
- HCMV pp71 to cell cycle G1/S (N00424): UL82 -> RB1 // E2F
- MDM2-p21-Cell cycle G1/S (N00536): CDKN2A -| MDM2 -| TP53 => CDKN1A -| (CCNE+CDK2) -> RB1 // E2F
- HBV HBx to cell cycle G1/S (N00537): X -> (CCNE+CDK2) -> RB1 // E2F
- p300-p21-Cell cycle G1/S (N00347): (ATM,ATR) -> TADA3 -> EP300 -> TP53 => CDKN1A -| (CCND+CDK4/6) -> RB1 // E2F
- HPV E7 to p300-p21-Cell cycle G1/S (N00372): E7 -> ATM
- HPV E6 to p300-p21-Cell cycle G1/S (N00349): E6 -| TADA3
- HPV E6 to p300-p21-Cell cycle G1/S (N00348): E6 -| EP300
- HPV E6 to p21-cell cycle G1/S (N00358): (E6+UBE3A) -| TP53
- HPV E5 to p21-cell cycle G1/S (N00362): E5 -| (CDKN1A,CDKN1B)
- p16-Cell cycle G1/S (N00069): CDKN2A -| (CCND+CDK4/6) -> RB1 // E2F
- HTLV-1 Tax to p16-cell cycle G1/S (N00494): TAX -| CDKN2A
- p15-Cell cycle G1/S (N00090): (MYC+MAX) -| ZBTB17 => CDKN2B -| (CCND+CDK4/6) -> RB1 // E2F
- HTLV-1 Tax to p15-cell cycle G1/S (N00495): TAX -| CDKN2B
- p27-Cell cycle G1/S (N00091): (SCF+SKP2) -| CDKN1B -| ((CCNA,CCNE)+CDK2) -> RB1 // E2F
- EBV EBNA3C to p27-Cell cycle G1/S (N00264): EBNA3C -> SKP2 -| CDKN1B -| ((CCNA,CCNE)+CDK2) -> RB1 // E2F
- EBV EBNA3C to p27-Cell cycle G1/S (N00482): EBNA3C -> ((CCNA,CCNE)+CDK2) -> RB1 // E2F
- HPV E7 to p27-cell cycle G1/S (N00359): E7 -| (CDKN1A,CDKN1B)
- HPV E7 to p27-cell cycle G1/S (N00360): E7 -> (CCNE+CDK2) -> RB1 // E2F
- HPV E7 to cell cycle G1/S (N00361): E7 -> (RB1,RBL1,RBL2) // E2F
- HPV E7 to cell cycle G1/S (N00365): E7 -> PSMC1 -> RB1
- ATR-p21-Cell cycle G2/M (N00499): (ATM,ATR) -> CHEK1 -> TP53 => CDKN1A -| (CDK1+CCNB)
- HTLV-1 Tax to p21-cell cycle G2/M (N00500): TAX -| CHEK1
- CDC25-Cell cycle G2/M (N00455): (ATM,ATR) -> CHEK1/2 -| CDC25B/C -> (CCNB+CDK1)
- HIV Vpr to CDC25-cell cycle G2M (N00456): Vpr == (DCAF1+DDB1+CUL4) -> ATR -> CHEK1 -| CDC25C -> (CCNB+CDK1)
- HIV Vpr to CDC25-cell cycle G2M (N00458): Vpr -| CDC25C
- HIV Vpr to cell cycle G2M (N00457): Vpr -| (CCNB+CDK1)
- WEE1-Cell cycle G2/M (N00459): ATR -> CHEK1 -> WEE1 -| (CCNB+CDK1)
- HIV Vpr to WEE1-cell cycle G2M (N00460): Vpr -> WEE1 -| (CCNB+CDK1)
- Spindle assembly checkpoint signaling (N00493): MAD1L1 -> (MAD2L1/2+BUB1B+BUB3) -| (ANAPC+CDC20) -| PTTG -| ESPL1
- HTLV-1 Tax to spindle assembly checkpoint signaling (N00222): TAX -| MAD1L1
- HTLV-1 Tax to spindle assembly checkpoint signaling (N00221): TAX -> (ANAPC+CDC20) -| PTTG -| ESPL1
